microRNA 520
KEGG ortholog K17175
Symbol: MIR520

[Pathways]
  MicroRNAs in cancer (map05206)

[Functional classification]
  KEGG Orthology (KO) > Brite Hierarchies > Protein families: signaling and cellular processes > Exosome
  KEGG Orthology (KO) > Brite Hierarchies > RNA family > Non-coding RNAs
  Exosome > Exosomal RNA > Exosomal RNA of hepatic cancer cells
  Non-coding RNAs > Other eukaryotic RNA > Micro RNA

[Genes in model organisms]
  Homo sapiens (human): MIR520E, MIR520A, MIR520B, MIR520C, MIR520G, MIR520H

[References]
  Li M et al. Frequent amplification of a chr19q13.41 microRNA polycistron in aggressive primitive neuroectodermal brain tumors. Cancer Cell 16:533-46 (2009) doi:10.1016/j.ccr.2009.10.025
